TPM4 (Homo sapiens): relations recorded in Comparative Toxicogenomics Database
Pathway Commons computed the links between genes from records about chemicals. Many just mean that two genes share a chemical or a treatment in the cited papers.

TPM4 has its expression controlled by INS [PMID 28628672]; NOG [PMID 27188386]; PPARA [PMID 19710929]; TGFB1 [PMID 20864298, 30165855].
TPM4 has its state changed by AQP7 [PMID 11972053, 32406909]; AQP9 [PMID 11972053, 19341753, 32406909]; AS3MT [PMID 28537708, 32406909]; CTSL [PMID 23968587, 32406909]; GSTO1 [PMID 16930657, 32406909]; OGA; PNP [PMID 12928150, 19248796, 32406909]; SLCO1B1 [PMID 16479312, 32406909].
TPM4 is affected by 17beta-estradiol [PMID 20106945, 30165855]; 2-methylcholine [PMID 21179406]; 3,3',5,5'-tetrabromobisphenol A [PMID 30098271]; 3-isobutyl-1-methyl-7H-xanthine [PMID 28628672]; 4,4'-sulfonyldiphenol [PMID 28628672]; 5-aza-2'-deoxycytidine [PMID 19294695]; Arsenic Trioxide [PMID 20458559]; Bisphenol B [PMID 34186270]; Cuprizon [PMID 34122009]; Rosiglitazone [PMID 19556978]; Silver [PMID 28959546]; Vincristine [PMID 23649840]; acrolein [PMID 32699268]; aflatoxin B1 [PMID 27153756]; all-trans-retinoic acid [PMID 16140955, 23830798, 33167477]; alpha phellandrene [PMID 25075043]; alpha-pinene [PMID 32699268]; ampicillin [PMID 21632981]; aristolochic acid A [PMID 33212167]; arsenite(3-) [PMID 32406909]; asbestos [PMID 22537621]; atrazine [PMID 22378314]; benzo[a]pyrene [PMID 21871943, 24464499, 26238291, 27901495, 32234424, 32417428]; benzo[a]pyrene diol epoxide I [PMID 19150397, 20018196, 20382639, 26238291]; bisphenol A [PMID 28628672, 33376534, 34186270, 35999755, 37567409].
TPM4 is affected by bisphenol F [PMID 28628672, 34186270]; bleomycin A5 [PMID 21040473]; butan-1-ol [PMID 29432896]; cadmium atom [PMID 24376830]; cadmium dichloride [PMID 26220685]; cisplatin [PMID 27392435, 27594783]; clozapine [PMID 34122009]; copper(II) sulfate [PMID 19549813]; cyclosporin A [PMID 20106945, 25562108]; dexamethasone [PMID 28628672]; dorsomorphin [PMID 27188386]; doxorubicin [PMID 29385562, 29803840]; enzyme inhibitor [PMID 23301498]; fulvestrant [PMID 31601247]; geldanamycin [PMID 26705709]; indometacin [PMID 28628672]; ivermectin [PMID 32959892]; leflunomide [PMID 28988120]; methylmercury chloride [PMID 23179753, 26272509, 27188386, 28001369]; microcystin RR [PMID 19111056]; nickel atom [PMID 24768652, 25583101]; ozone [PMID 32699268]; paracetamol [PMID 22230336, 29067470]; paraoxon [PMID 20931991]; phenethyl isothiocyanate.
TPM4 is affected by pirinixic acid [PMID 19710929]; quercetin [PMID 21632981]; ribonucleotide; rigosertib [PMID 22351695]; sodium arsenite [PMID 30528433]; sunitinib [PMID 31533062]; thimerosal [PMID 27188386]; torcetrapib [PMID 23228038]; trichostatin A [PMID 19294695, 26272509, 27188386, 28542535]; triphenyltin analog [PMID 31634547]; urethane [PMID 28818685]; valproic acid [PMID 29154799]; volatile organic compound [PMID 32699268]; vorinostat [PMID 27188386].
TPM4 is in a complex with G3BP1.